CellML model, repository ModelEngineering/ExplorerSB: Clancy-Rudy Markovian Model of Ion Channels 2001

Publication: PMID 11334834, PMID 10318671, PMID 10777735, PMID 9349389, PMID 7788872

This CellML model represents the IKrT474I mutant epicardial cell. For more details on the curation status of this model please see this separate notes document.
ABSTRACT: BACKGROUND: A variety of mutations in HERG, the major subunit of the rapidly activating component of the cardiac delayed rectifier I(Kr), have been found to underlie the congenital Long-QT syndrome, LQT2. LQT2 may give rise to severe arrhythmogenic phenotypes leading to sudden cardiac death. OBJECTIVE: We attempt to elucidate the mechanisms by which heterogeneous LQT2 genotypes can lead to prolongation of the action potential duration (APD) and consequently the QT interval on the ECG. METHODS: We develop Markovian models of wild-type (WT) and mutant I(Kr) channels and incorporate these models into a comprehensive model of the cardiac ventricular cell. RESULTS: Using this virtual transgenic cell model, we describe the effects of HERG mutations on the cardiac ventricular action potential (AP) and provide insight into the mechanism by which each defect results in a net loss of repolarizing current and prolongation of APD. CONCLUSIONS: This study demonstrates which mutations can prolong APD sufficiently to generate early afterdepolarizations (EADs), which may trigger life-threatening arrhythmias. The severity of the phenotype is shown to depend on the specific kinetic changes and how they affect I(Kr) during the time course of the action potential. Clarifying how defects in HERG can lead to impaired cellular electrophysiology can improve our understanding of the link between channel structure and cellular function.
The original paper reference is cited below:
Cellular consequences of HERG mutations in the long QT syndrome: precursors to sudden cardiac death, Colleen E. Clancy and Yoram Rudy, 2001, Cardiovascular Research, 50, 301-313. PubMed ID: 11334834

Component membrane
  values: V = -90 millivolt, R = 8314 joule per kilomole kelvin, T = 310 kelvin, F = 96485 coulomb per mole, Cm = 0.001 microF, stim_start = 3 second, stim_end = 9 second, stim_period = 1, stim_duration = 0.002 second, stim_amplitude = -25.5 microA per microF
  I_st = {stim_amplitude if time >= stim_start and time <= stim_end and time - stim_start - floor((time - stim_start) / stim_period) * stim_period <= stim_duration; otherwise 0}
  d(V)/dtime = (-1) / Cm * (i_Na + i_Ca_L + i_Ca_T + i_Kr + i_Ks + i_K_Na + i_K_ATP + i_to + i_K1 + i_Kp + i_NaCa + i_p_Ca + i_Na_b + i_Ca_b + i_NaK + i_ns_Ca + I_st)
  dVdt = (-1) / Cm * (i_Na + i_Ca_L + i_Ca_T + i_Kr + i_Ks + i_K_Na + i_K_ATP + i_to + i_K1 + i_Kp + i_NaCa + i_p_Ca + i_Na_b + i_Ca_b + i_NaK + i_ns_Ca + I_st)
Component fast_sodium_current
  values: g_Na = 18.5 milliS per microF
  i_Na = g_Na * P_O_Na * (V - E_Na)
  E_Na = R * T / F * ln(Nao / Nai)
Component Na_channel_states
  values: P_O_Na = 1.78e-06, P_C1 = 0.0001119, P_C2 = 0.0071021, P_C3 = 0.829407, P_IF = 0.101998, P_IS = 0.0613826
  d(P_C3)/dtime = beta_11 * P_C2 - alpha_11 * P_C3
  d(P_C2)/dtime = (-(beta_11 + alpha_12)) * P_C2 + alpha_11 * P_C3 + beta_12 * P_C1
  d(P_C1)/dtime = (-(beta_12 + alpha_13 + beta_3)) * P_C1 + alpha_12 * P_C2 + beta_13 * P_O_Na + alpha_3 * P_IF
  d(P_O_Na)/dtime = (-(alpha_2 + beta_13)) * P_O_Na + beta_2 * P_IF + alpha_13 * P_C1
  d(P_IF)/dtime = (-(beta_2 + alpha_3 + alpha_4)) * P_IF + beta_3 * P_C1 + beta_4 * P_IS + alpha_2 * P_O_Na
  d(P_IS)/dtime = alpha_4 * P_IF - beta_4 * P_IS
  alpha_11 = 3802 / (0.1027 * exp((-V) / 17) + 0.2 * exp((-V) / 150))
  alpha_12 = 3802 / (0.1027 * exp((-V) / 15) + 0.23 * exp((-V) / 150))
  alpha_13 = 3802 / (0.1027 * exp((-V) / 12) + 0.25 * exp((-V) / 150))
  beta_11 = 191.7 * exp((-V) / 20.3)
  beta_12 = 200 * exp((-(V - 5)) / 20.3)
  beta_13 = 220 * exp((-(V - 10)) / 20.3)
  alpha_2 = 9178 * exp(V / 29.68)
  beta_2 = alpha_13 * alpha_2 * alpha_3 / (beta_13 * beta_3)
  alpha_3 = 3.7933e-07 * exp((-V) / 5.2)
  beta_3 = 8.4 + 0.02 * V
  alpha_4 = alpha_2 / 100
  beta_4 = alpha_3
Component L_type_Ca_channel
  values: gamma_Nai = 0.75, gamma_Nao = 0.75, gamma_Ki = 0.75, gamma_Ko = 0.75, P_Ca = 0.00054 cm per second, P_Na = 6.75e-07 cm per second, P_K = 1.93e-07 cm per second, gamma_Cai = 1, gamma_Cao = 0.341
  I_CaCa = P_Ca * 2^2 * V * F^2 / (R * T) * (gamma_Cai * Cai * exp(2 * V * F / (R * T)) - gamma_Cao * Cao) / (exp(2 * V * F / (R * T)) - 1)
  I_CaNa = P_Na * 1^2 * V * F^2 / (R * T) * (gamma_Nai * Nai * exp(1 * V * F / (R * T)) - gamma_Nao * Nao) / (exp(1 * V * F / (R * T)) - 1)
  I_CaK = P_K * 1^2 * V * F^2 / (R * T) * (gamma_Ki * Ki * exp(1 * V * F / (R * T)) - gamma_Ko * Ko) / (exp(1 * V * F / (R * T)) - 1)
  i_CaCa = d * f * f_Ca * I_CaCa
  i_CaNa = d * f * f_Ca * I_CaNa
  i_CaK = d * f * f_Ca * I_CaK
  i_Ca_L = i_CaCa + i_CaK + i_CaNa
Component L_type_Ca_channel_d_gate
  values: d = 3.21062e-06
  E0_d = V + 10
  d_infinity = 1 / (1 + exp((-E0_d) / 6.24))
  tau_d = {0.001 / (0.035 * 6.24) if abs(E0_d) < 1e-05; otherwise 0.001 * d_infinity * (1 - exp((-E0_d) / 6.24)) / (0.035 * E0_d)}
  alpha_d = d_infinity / tau_d
  beta_d = (1 - d_infinity) / tau_d
  d(d)/dtime = alpha_d * (1 - d) - beta_d * d
Component L_type_Ca_channel_f_gate
  values: f = 0.999837
  f_infinity = 1 / (1 + exp((V + 32) / 8)) + 0.6 / (1 + exp((50 - V) / 20))
  tau_f = 0.001 / (0.0197 * exp(-(0.0337 * (V + 10))^2) + 0.02)
  alpha_f = f_infinity / tau_f
  beta_f = (1 - f_infinity) / tau_f
  d(f)/dtime = alpha_f * (1 - f) - beta_f * f
Component L_type_Ca_channel_f_Ca_gate
  values: Km_Ca = 0.0006 millimolar
  f_Ca = 1 / (1 + Cai / Km_Ca)
Component T_type_Ca_channel
  values: g_CaT = 0.05 milliS per microF
  i_Ca_T = g_CaT * b * b * g * (V - E_Ca)
Component T_type_Ca_channel_b_gate
  values: b = 0.000970231
  b_inf = 1 / (1 + exp((-(V + 14)) / 10.8))
  tau_b = 0.0037 + 0.0061 / (1 + exp((V + 25) / 4.5))
  d(b)/dtime = (b_inf - b) / tau_b
Component T_type_Ca_channel_g_gate
  values: g = 0.994305
  g_inf = 1 / (1 + exp((V + 60) / 5.6))
  tau_g = {(-0.000875) * V + 0.012 if V <= 0; otherwise 0.012}
  d(g)/dtime = (g_inf - g) / tau_g
Component rapid_delayed_rectifier_potassium_current
  i_Kr = g_Kr * P_O * (V - E_Kr)
  g_Kr = 0.0135 * Ko^0.59
  E_Kr = R * T / F * ln(Ko / Ki)
Component Kr_channel_states
  values: P_O = 1e-06, P_C1 = 1e-06, P_C2 = 1e-06, P_C3 = 1e-06, P_I = 1e-06, alpha_in = 2172 per second, beta_in = 1077 per second
  d(P_C3)/dtime = beta * P_C2 - alpha * P_C3
  d(P_C2)/dtime = (-(beta + alpha_in)) * P_C2 + alpha * P_C3 + beta_in * P_C1
  d(P_C1)/dtime = (-(beta_in + alpha_alpha + alpha_alpha)) * P_C1 + alpha_in * P_C2 + beta_beta * P_O + mu * P_I
  d(P_O)/dtime = (-(beta_beta + beta_i)) * P_O + alpha_alpha * P_C1 + alpha_i * P_I
  d(P_I)/dtime = (-(mu + alpha_i)) * P_I + alpha_alpha * P_C1 + beta_i * P_O
  alpha = 55.5 * exp(0.0554715 * (V + 6))
  beta = 2.357 * exp((-0.036588) * V)
  alpha_alpha = 65.5 * exp(0.0554715 * (V + 25))
  beta_beta = 2.9357 * exp((-0.02158) * V)
  alpha_i = 439 * exp((-0.02352) * (V + 25)) * 4.5 / Ko
  beta_i = 656 * exp(0.000942 * V) * (4.5 / Ko)^0.3
  mu = alpha_i * beta_beta * alpha_alpha / (alpha_alpha * beta_i)
Component slow_delayed_rectifier_potassium_current
  values: PNaK = 0.01833
  E_Ks = R * T / F * ln((Ko + PNaK * Nao) / (Ki + PNaK * Nai))
  g_Ks = 0.433 * (1 + 0.6 / (1 + (3.8e-05 / Cai)^1.4))
  i_Ks = g_Ks * xs1 * xs2 * (V - E_Ks)
Component slow_delayed_rectifier_potassium_current_xs1_gate
  values: xs1 = 0.00445683
  xs1_infinity = 1 / (1 + exp((-(V - 1.5)) / 16.7))
  tau_xs1 = 0.001 / (7.19e-05 * (V + 30) / (1 - exp((-0.148) * (V + 30))) + 0.000131 * (V + 30) / (exp(0.0687 * (V + 30)) - 1))
  d(xs1)/dtime = (xs1_infinity - xs1) / tau_xs1
Component slow_delayed_rectifier_potassium_current_xs2_gate
  values: xs2 = 0.00445683
  xs2_infinity = 1 / (1 + exp((-(V - 1.5)) / 16.7))
  tau_xs2 = 4 * 0.001 / (7.19e-05 * (V + 30) / (1 - exp((-0.148) * (V + 30))) + 0.000131 * (V + 30) / (exp(0.0687 * (V + 30)) - 1))
  d(xs2)/dtime = (xs2_infinity - xs2) / tau_xs2
Component time_independent_potassium_current
  g_K1 = 0.75 * sqrt(Ko / 5.4)
  E_K = R * T / F * ln(Ko / Ki)
  i_K1 = g_K1 * K1_infinity * (V - E_K)
Component time_independent_potassium_current_K1_gate
  alpha_K1 = 1020 / (1 + exp(0.2385 * (V - E_K - 59.215)))
  beta_K1 = 1000 * (0.49124 * exp(0.08032 * (V - E_K + 5.476)) + exp(0.06175 * (V - E_K - 594.31))) / (1 + exp((-0.5143) * (V - E_K + 4.753)))
  K1_infinity = alpha_K1 / (alpha_K1 + beta_K1)
Component plateau_potassium_current
  values: g_Kp = 0.00552 milliS per microF
  Kp = 1 / (1 + exp((7.488 - V) / 5.98))
  i_Kp = g_Kp * Kp * (V - E_K)
Component sodium_activated_potassium_current
  values: nKNa = 2.8, kdKNa = 66 millimolar
  g_K_Na = 0 * 0.12848
  pona = 0.85 / (1 + (kdKNa / Nai)^nKNa)
  pov = 0.8 - 0.65 / (1 + exp((V + 125) / 15))
  i_K_Na = g_K_Na * pona * pov * (V - E_K)
Component ATP_sensitive_potassium_current
  values: i_K_ATP_on = 1, nATP = 0.24, nicholsarea = 5e-05, ATPi = 3 millimolar, hATP = 2, kATP = 0.00025 millimolar
  g_K_ATP = i_K_ATP_on * 0.000193 / nicholsarea
  pATP = 1 / (1 + (ATPi / kATP)^hATP)
  GKbaraATP = g_K_ATP * pATP * (Ko / 4)^nATP
  i_K_ATP = GKbaraATP * (V - E_K)
Component transient_outward_current
  g_to = 0 * 0.5
  rvdv = exp(V / 100)
  i_to = g_to * zdv^3 * ydv * rvdv * (V - E_K)
Component transient_outward_current_zdv_gate
  values: zdv = 0.5
  alpha_zdv = 10000 * exp((V - 40) / 25) / (1 + exp((V - 40) / 25))
  beta_zdv = 10000 * exp((-(V + 90)) / 25) / (1 + exp((-(V + 90)) / 25))
  tau_zdv = 1 / (alpha_zdv + beta_zdv)
  zdv_ss = alpha_zdv / (alpha_zdv + beta_zdv)
  d(zdv)/dtime = (zdv_ss - zdv) / tau_zdv
Component transient_outward_current_ydv_gate
  values: ydv = 0.5
  alpha_ydv = 15 / (1 + exp((V + 60) / 5))
  beta_ydv = 100 * exp((V + 25) / 5) / (1 + exp((V + 25) / 5))
  tau_ydv = 1 / (alpha_ydv + beta_ydv)
  ydv_ss = alpha_ydv / (alpha_ydv + beta_ydv)
  d(ydv)/dtime = (ydv_ss - ydv) / tau_ydv
Component sarcolemmal_calcium_pump
  values: K_mpCa = 0.0005 millimolar, I_pCa = 1.15 microA per microF
  i_p_Ca = I_pCa * Cai / (K_mpCa + Cai)
Component sodium_background_current
  values: g_Nab = 0.004 milliS per microF
  i_Na_b = g_Nab * (V - E_Na)
Component calcium_background_current
  values: g_Cab = 0.003016 milliS per microF
  E_Ca = R * T / (2 * F) * ln(Cao / Cai)
  i_Ca_b = g_Cab * (V - E_Ca)
Component sodium_potassium_pump
  values: I_NaK = 2.25 microA per microF, K_mNai = 10 millimolar, K_mKo = 1.5 millimolar
  sigma = 1 / 7 * (exp(Nao / 67.3) - 1)
  f_NaK = 1 / (1 + 0.1245 * exp((-0.1) * V * F / (R * T)) + 0.0365 * sigma * exp((-V) * F / (R * T)))
  i_NaK = I_NaK * f_NaK * 1 / (1 + (K_mNai / Nai)^2) * Ko / (Ko + K_mKo)
Component non_specific_calcium_activated_current
  values: K_m_ns_Ca = 0.0012 millimolar
  P_ns_Ca = 0 * 1.75e-07
  I_ns_Na = P_ns_Ca * 1^2 * V * F^2 / (R * T) * (gamma_Nai * Nai * exp(1 * V * F / (R * T)) - gamma_Nao * Nao) / (exp(1 * V * F / (R * T)) - 1)
  I_ns_K = P_ns_Ca * 1^2 * V * F^2 / (R * T) * (gamma_Ki * Ki * exp(1 * V * F / (R * T)) - gamma_Ko * Ko) / (exp(1 * V * F / (R * T)) - 1)
  i_ns_Na = I_ns_Na * 1 / (1 + (K_m_ns_Ca / Cai)^3)
  i_ns_K = I_ns_K * 1 / (1 + (K_m_ns_Ca / Cai)^3)
  i_ns_Ca = i_ns_Na + i_ns_K
Component Na_Ca_exchanger
  values: c1 = 0.00025 microA per microF, c2 = 0.0001 millimolar, gamma = 0.15
  i_NaCa = c1 * exp((gamma - 1) * V * F / (R * T)) * (exp(V * F / (R * T)) * Nai^3 * Cao - Nao^3 * Cai) / (1 + c2 * exp((gamma - 1) * V * F / (R * T)) * (exp(V * F / (R * T)) * Nai^3 * Cao + Nao^3 * Cai))
Component calcium_dynamics
  values: G_rel_max = 60000 per second, G_rel_overload = 4000 per second, tau_tr = 0.18 second, K_mrel = 0.0008 millimolar, delta_Ca_ith = 0.00018 millimolar, CSQN_max = 10 millimolar, K_mCSQN = 0.8 millimolar, K_mup = 0.00092 millimolar, I_up = 8.75 millimolar per second, Ca_NSR_max = 15 millimolar, Cai = 6e-05 millimolar, Cao = 1.8 millimolar, Ca_JSR = 1.8 millimolar, Ca_NSR = 1.8 millimolar, K_mTn = 0.0005 millimolar, K_mCMDN = 0.00238 millimolar, Tn_max = 0.07 millimolar, CMDN_max = 0.05 millimolar, APtrack = 0, APtrack2 = 0, APtrack3 = 0, Cainfluxtrack = 0, OVRLDtrack = 0, OVRLDtrack2 = 0, OVRLDtrack3 = 0, CSQNthresh = 0.7 millimolar, Logicthresh = 0.98
  V_JSR = 0.0048 / 0.68 * V_myo
  V_NSR = 0.0552 / 0.68 * V_myo
  d(APtrack)/dtime = {100000 * (1 - APtrack) - 500 * APtrack if dVdt > 150000; otherwise (-500) * APtrack}
  d(APtrack2)/dtime = {100000 * (1 - APtrack2) - 500 * APtrack2 if APtrack < 0.2 and APtrack > 0.18; otherwise (-500) * APtrack2}
  d(APtrack3)/dtime = {100000 * (1 - APtrack3) - 500 * APtrack3 if APtrack < 0.2 and APtrack > 0.18; otherwise (-10) * APtrack3}
  d(Cainfluxtrack)/dtime = {(-A_cap) * (i_CaCa + i_Ca_T - i_NaCa + i_p_Ca + i_Ca_b) / (2 * V_myo * F) if APtrack > 0.2; 0 if APtrack2 > 0.01 and APtrack <= 0.2; otherwise (-500) * Cainfluxtrack}
  d(OVRLDtrack)/dtime = {50000 * (1 - OVRLDtrack) if 1 / (1 + K_mCSQN / Ca_NSR) > CSQNthresh and OVRLDtrack3 < 0.37 and APtrack3 < 0.37; otherwise (-500) * OVRLDtrack}
  d(OVRLDtrack2)/dtime = {50000 * (1 - OVRLDtrack2) if OVRLDtrack > Logicthresh and OVRLDtrack2 < Logicthresh; otherwise (-500) * OVRLDtrack2}
  d(OVRLDtrack3)/dtime = {50000 * (1 - OVRLDtrack3) if OVRLDtrack > Logicthresh and OVRLDtrack3 < Logicthresh; otherwise (-10) * OVRLDtrack3}
  G_rel = {G_rel_max * (Cainfluxtrack - delta_Ca_ith) / (K_mrel + Cainfluxtrack - delta_Ca_ith) * (1 - APtrack2) * APtrack2 if Cainfluxtrack > delta_Ca_ith; G_rel_overload * (1 - OVRLDtrack2) * OVRLDtrack2 if Cainfluxtrack <= delta_Ca_ith and OVRLDtrack2 > 0; otherwise 0}
  i_rel = G_rel * (Ca_JSR - Cai)
  i_up = I_up * Cai / (Cai + K_mup)
  K_leak = I_up / Ca_NSR_max
  i_leak = K_leak * Ca_NSR
  i_tr = (Ca_NSR - Ca_JSR) / tau_tr
  d(Ca_JSR)/dtime = 1 / (1 + CSQN_max * K_mCSQN / (K_mCSQN + Ca_JSR)^2) * (i_tr - i_rel)
  d(Ca_NSR)/dtime = (-i_tr) * V_JSR / V_NSR - i_leak + i_up
  d(Cai)/dtime = 1 / (1 + CMDN_max * K_mCMDN / (K_mCMDN + Cai)^2 + Tn_max * K_mTn / (K_mTn + Cai)^2) * ((-A_cap) * (i_CaCa + i_Ca_T - 2 * i_NaCa + i_p_Ca + i_Ca_b) / (2 * V_myo * F) + i_rel * V_JSR / V_myo + (i_leak - i_up) * V_NSR / V_myo)
Component ionic_concentrations
  values: Nai = 9 millimolar, Nao = 132 millimolar, Ki = 141.2 millimolar, Ko = 4.5 millimolar, A_cap = 1.434e-07 mm2, preplength = 0.001 mm, radius = 0.00011 mm
  volume = pi * preplength * radius^2
  V_myo = 0.68 * volume
  d(Nai)/dtime = (-(i_Na + i_CaNa + i_Na_b + i_ns_Na + i_NaCa * 3 + i_NaK * 3)) * A_cap / (V_myo * F)
  d(Ki)/dtime = (-(i_CaK + i_Kr + i_Ks + i_K1 + i_Kp + i_K_Na + i_K_ATP + i_to + i_ns_K + (-i_NaK) * 2)) * A_cap / (V_myo * F)